Compound: Galactosylglucosyldiacylglycerol
KEGG compound C20906
Also called: Gal-alpha1->2Glc-alpha1->3acyl2Gro; 1,2-Diacyl-3-O-[alpha-D-galactopyranosyl-(1->2)-O-alpha-D-glucopyranosyl]-sn-glycerol

[Properties]
Formula: C17H26O15R2

[Reactions]
UDP-alpha-D-galactose + 1,2-Diacyl-3-alpha-D-glucosyl-sn-glycerol <=> UDP + Galactosylglucosyldiacylglycerol (R10865, EC 2.4.1.-)

[Pathways]
Teichoic acid biosynthesis (map00552)

[Classification]
Lipids > GL  Glycerolipids > GL05 Glycosyldiradylglycerols > GL0501 Glycosyldiacylglycerols

[Comment]
Same as: G13188

[Cross-references]
PubChem: 254741369
